ModelSEED biochemistry: reactions without an EC number (Primary Database) (part 81 of 108)

21104 reactions.

5-deoxy-D-ribulose 1-phosphate <=> Acetaldehyde + Glycerone-phosphate
  61300, rxn55023; dG'0 1.7 +/- 0.5 kcal/mol (eQuilibrator); MetaCyc RXN-21316; Rhea 61300, 61301, 61302, 61303
UDP-glucose + N(4)-(alpha-D-Man-(1->2)-alpha-D-Man-(1->2)-alpha-D-Man-(1->3)-[alpha-D-Man-(1->2)-alpha-D-Man-(1->3)-[alpha-D-Man-(1->2)-alpha-D-Man-(1->6)]-alpha-D-Man-(1->6)]-beta-D-Man-(1->4)-beta-D-GlcNAc-(1->4)-alpha-D-GlcNAc)-L-asparaginyl-[protein] (N-glucan mannose isomer 9A1,2,3B1,2,3) <=> UDP + H+ + N(4)-(alpha-D-Glc-(1->3)-alpha-D-Man-(1->2)-alpha-D-Man-(1->2)-alpha-D-Man-(1->3)-[alpha-D-Man-(1->2)-alpha-D-Man-(1->3)-[alpha-D-Man-(1->2)-alpha-D-Man-(1->6)]-alpha-D-Man-(1->6)]-beta-D-Man-(1->4)-beta-D-GlcNAc-(1->4)-alpha-D-GlcNAc)-L-asparaginyl-[protein]
  61304, rxn55024; Rhea 61304, 61305, 61306, 61307; not balanced as written (CPDFORMERROR)
O2 + (+)-Germacrene A + reduced [NADPH--hemoprotein reductase] <=> H2O + H+ + Germacra-1(10),4,11(13)-trien-12-ol + oxidized [NADPH--hemoprotein reductase]
  61308, rxn55025; Rhea 61308, 61309, 61310, 61311; not balanced as written (CPDFORMERROR)
O2 + Germacra-1(10),4,11(13)-trien-12-ol + reduced [NADPH--hemoprotein reductase] <=> 2 H2O + H+ + Germacra-1(10),4,11(13)-trien-12-al + oxidized [NADPH--hemoprotein reductase]
  61312, rxn55026; Rhea 61312, 61313, 61314, 61315; not balanced as written (CPDFORMERROR)
O2 + Germacra-1(10),4,11(13)-trien-12-al + reduced [NADPH--hemoprotein reductase] <=> H2O + 2 H+ + Germacrene A acid + oxidized [NADPH--hemoprotein reductase]
  61316, rxn55027; Rhea 61316, 61317, 61318, 61319; not balanced as written (CPDFORMERROR)
O2 + Costunolide + reduced [NADPH--hemoprotein reductase] <=> H2O + H+ + parthenolide + oxidized [NADPH--hemoprotein reductase]
  61320, rxn55028; Rhea 61320, 61321, 61322, 61323; not balanced as written (CPDFORMERROR)
O2 + Costunolide + reduced [NADPH--hemoprotein reductase] <=> H2O + H+ + 3beta-hydroxycostunolide + oxidized [NADPH--hemoprotein reductase]
  61324, rxn55029; Rhea 61324, 61325, 61326, 61327; not balanced as written (CPDFORMERROR)
O2 + parthenolide + reduced [NADPH--hemoprotein reductase] <=> H2O + H+ + 3beta-hydroxyparthenolide + oxidized [NADPH--hemoprotein reductase]
  61328, rxn55030; Rhea 61328, 61329, 61330, 61331; not balanced as written (CPDFORMERROR)
H2O + O2 + L-Serine => NH3 + H2O2 + Hydroxypyruvate
  61344, rxn55033; dG'0 -23.0 +/- 0.9 kcal/mol (Group contribution); Rhea 61344, 61345, 61346, 61347
ATP + N(6)-(D-psicosyl)-L-lysyl-[protein] <=> ADP + H+ + N(6)-(3-O-phospho-D-psicosyl)-L-lysyl-[protein]
  61392, rxn55044; Rhea 61392, 61393, 61394, 61395; not balanced as written (CPDFORMERROR)
ATP + N(6)-(D-erythrulosyl)-L-lysyl-[protein] <=> ADP + H+ + N(6)-(3-O-phospho-D-erythrulosyl)-L-lysyl-[protein]
  61396, rxn55045; Rhea 61396, 61397, 61398, 61399; not balanced as written (CPDFORMERROR)
ATP + N(6)-(D-ribulosyl)-L-lysine <=> ADP + H+ + N(6)-(3-O-phospho-D-ribulosyl)-L-lysine
  61400, rxn55046; dG'0 -0.8 +/- 0.4 kcal/mol (eQuilibrator); Rhea 61400, 61401, 61402, 61403
ATP + N-(D-ribulosyl)-cadaverine <=> ADP + H+ + N-(3-O-phospho-D-ribulosyl)-cadaverine
  61404, rxn55047; dG'0 -0.0 +/- 0.4 kcal/mol (eQuilibrator); Rhea 61404, 61405, 61406, 61407
ATP + N(6)-(D-erythrulosyl)-L-lysine <=> ADP + H+ + N(6)-(3-O-phospho-D-erythrulosyl)-L-lysine
  61408, rxn55048; dG'0 -0.8 +/- 0.4 kcal/mol (eQuilibrator); Rhea 61408, 61409, 61410, 61411
ATP + N-(D-erythrulosyl)-cadaverine <=> ADP + H+ + N-(3-O-phospho-D-erythrulosyl)-cadaverine
  61412, rxn55049; dG'0 -0.0 +/- 0.4 kcal/mol (eQuilibrator); Rhea 61412, 61413, 61414, 61415
(S)-8-oxocitronellyl enol => (+)-cis,trans-nepetalactol
  61416, rxn55050; MetaCyc RXN-20744; Rhea 61416, 61417, 61418, 61419
(S)-8-oxocitronellyl enol => cis-cis-nepetalactol
  61420, rxn55051; MetaCyc RXN-20746; Rhea 61420, 61421, 61422, 61423
NAD + cis-cis-nepetalactol <=> NADH + H+ + cis-cis-nepetalactone
  61424, rxn55052; dG'0 -2.2 +/- 0.5 kcal/mol (eQuilibrator); MetaCyc RXN-20748; Rhea 61424, 61425, 61426, 61427
NAD + (+)-cis,trans-nepetalactol <=> NADH + H+ + Nepetalactone cis-trans-form
  61428, rxn55053; dG'0 -2.2 +/- 0.5 kcal/mol (eQuilibrator); MetaCyc RXN-20747; Rhea 61428, 61429, 61430, 61431
NADPH + H+ + 8-Oxogeranial => NADP + (R)-8-oxocitronellyl enol
  61432, rxn55054; dG'0 -10.6 +/- 0.5 kcal/mol (eQuilibrator); MetaCyc RXN-20749; Rhea 61432, 61433, 61434, 61435
Acetyl-CoA + S-(2-succino)-L-cysteine <=> CoA + H+ + N-acetyl-S-(2-succino)-L-cysteine
  61440, rxn55055; dG'0 -5.1 +/- 0.6 kcal/mol (eQuilibrator); MetaCyc RXN8J2-151; Rhea 61440, 61441, 61442, 61443
NADPH + O2 + H+ + a tetracycline <=> H2O + NADP + an 11a-hydroxytetracycline
  61444, rxn55056; Rhea 61444, 61445, 61446, 61447
NADPH + O2 + H+ + Oxytetracycline => H2O + NADP + 11a-hydroxy-oxytetracycline
  61452, rxn55057; Rhea 61452, 61453, 61454, 61455
NADPH + O2 + 3 H+ + Chlortetracycline => H2O + NADP + CO + (1S,10S,10aS)-3-(CONH2)-9-Cl-1-(Me2N)-3,3a,4,10-(HO)4-10-Me-2,5-dioxo-1H,10aH,11H,11aH-cyclopenta[b]anthracen-6-olate
  61456, rxn55058; Rhea 61456, 61457, 61458, 61459
S-Adenosyl-L-methionine + a cytidine in RNA <=> S-Adenosyl-homocysteine + H+ + a 5-methylcytidine in RNA
  61460, rxn55059; Rhea 61460, 61461, 61462, 61463; not balanced as written (CPDFORMERROR)
S-Adenosyl-L-methionine + a cytidine in mRNA <=> S-Adenosyl-homocysteine + H+ + a 5-methylcytidine in mRNA
  61464, rxn55060; Rhea 61464, 61465, 61466, 61467; not balanced as written (CPDFORMERROR)
S-Adenosyl-L-methionine + a cytidine in tRNA <=> S-Adenosyl-homocysteine + H+ + a 5-methylcytidine in tRNA
  61468, rxn55061; Rhea 61468, 61469, 61470, 61471; not balanced as written (CPDFORMERROR)
Palmitoyl-CoA + Sphingoids <=> CoA + H+ + an N-hexadecanoyl-sphingoid base
  61472, rxn55062; Rhea 61472, 61473, 61474, 61475
strcoa + Sphingoids <=> CoA + H+ + an N-octadecanoyl-sphingoid base
  61476, rxn55063; Rhea 61476, 61477, 61478, 61479
C26-CoA + Sphingoids <=> CoA + H+ + an N-(very-long-chain fatty acyl)-sphingoid base
  61480, rxn55064; Rhea 61480, 61481, 61482, 61483
S-Adenosyl-L-methionine + a cytidine in rRNA <=> S-Adenosyl-homocysteine + H+ + a 5-methylcytidine in rRNA
  61484, rxn55065; Rhea 61484, 61485, 61486, 61487; not balanced as written (CPDFORMERROR)
S-Adenosyl-L-methionine + cytidine(50) in tRNA <=> S-Adenosyl-homocysteine + H+ + 5-methylcytidine(50) in tRNA
  61488, rxn55066; Rhea 61488, 61489, 61490, 61491; not balanced as written (CPDFORMERROR)
C26-CoA + Sphingoids <=> CoA + H+ + an N-(ultra-long-chain-acyl)-sphingoid base
  61492, rxn55067; Rhea 61492, 61493, 61494, 61495
GDP-mannose + an inositol-1-phospho-N-(2-hydroxy-very-long-chain fatty acyl)-4R-hydroxysphingoid base <=> GDP + an alpha-D-mannosyl-(1<->6)-1D-myo-inositol-1-phospho-N-(2-hydroxy-very-long-chain fatty acyl)-(R)-4-hydroxysphingoid base
  61496, rxn55068; Rhea 61496, 61497, 61498, 61499
UDP-glucose + Malvidin <=> UDP + Enin
  61512, rxn55069; Rhea 61512, 61513, 61514, 61515
2 H+ + Dopamine + Donor-H2 <=> H2O + Sulfur-Acceptors + 3-tyramine
  61520, rxn55070; Rhea 61520, 61521, 61522, 61523; not balanced as written (CI:-2)
O2 + 8,11,14-Icosatrienoate => (15S)-hydroperoxy-(8Z,11Z,13E)-eicosatrienoate
  61524, rxn55071; MetaCyc RXN-23442; Rhea 61524, 61525, 61526, 61527
a (9Z,12Z)-octadecadienoyl-containing triacyl-sn-glycerol + an N-(omega-hydroxy-ultra-long chain fatty acyl)-sphingoid base <=> Diacylglycerides + an N-[omega-(9Z,12Z-octadecadienoyloxy)-O-ultra-long chain fatty acyl]-sphingoid base
  61528, rxn55072; Rhea 61528, 61529, 61530, 61531; not balanced as written (MI:C:15/H:30/O:-2)
3 O2 + 5 H+ + ent-Kaurene + 6 reduced [2Fe-2S]-[ferredoxin] <=> 4 H2O + Kaurenic acid + 6 oxidized [2Fe-2S]-[ferredoxin]
  61532, rxn55073; Rhea 61532, 61533, 61534, 61535; not balanced as written (CPDFORMERROR)
O2 + 2 H+ + ent-Kaurene + 2 reduced [2Fe-2S]-[ferredoxin] <=> H2O + ent-kaur-16-en-19-ol + 2 oxidized [2Fe-2S]-[ferredoxin]
  61536, rxn55074; Rhea 61536, 61537, 61538, 61539; not balanced as written (CPDFORMERROR)
O2 + 2 H+ + ent-kaur-16-en-19-ol + 2 reduced [2Fe-2S]-[ferredoxin] <=> 2 H2O + ent-kaur-16-en-19-al + 2 oxidized [2Fe-2S]-[ferredoxin]
  61540, rxn55075; Rhea 61540, 61541, 61542, 61543; not balanced as written (CPDFORMERROR)
O2 + H+ + ent-kaur-16-en-19-al + 2 reduced [2Fe-2S]-[ferredoxin] <=> H2O + Kaurenic acid + 2 oxidized [2Fe-2S]-[ferredoxin]
  61544, rxn55076; Rhea 61544, 61545, 61546, 61547; not balanced as written (CPDFORMERROR)
O2 + 2 H+ + Kaurenic acid + 2 reduced [2Fe-2S]-[ferredoxin] <=> H2O + (-)-Kaur-16-en-7beta-ol-19-oic acid + 2 oxidized [2Fe-2S]-[ferredoxin]
  61548, rxn55077; Rhea 61548, 61549, 61550, 61551; not balanced as written (CPDFORMERROR)
O2 + 2 H+ + (-)-Kaur-16-en-7beta-ol-19-oic acid + 2 reduced [2Fe-2S]-[ferredoxin] <=> 2 H2O + Gibberellin A12 aldehyde + 2 oxidized [2Fe-2S]-[ferredoxin]
  61552, rxn55078; Rhea 61552, 61553, 61554, 61555; not balanced as written (CPDFORMERROR)
O2 + 2 H+ + Gibberellin A12 + 2 reduced [2Fe-2S]-[ferredoxin] <=> H2O + Gibberellin A15 open lactone + 2 oxidized [2Fe-2S]-[ferredoxin]
  61556, rxn55079; Rhea 61556, 61557, 61558, 61559; not balanced as written (CPDFORMERROR)
O2 + 2 H+ + Gibberellin A15 open lactone + 2 reduced [2Fe-2S]-[ferredoxin] <=> 2 H2O + Gibberellin A24 + 2 oxidized [2Fe-2S]-[ferredoxin]
  61560, rxn55080; Rhea 61560, 61561, 61562, 61563; not balanced as written (CPDFORMERROR)
NADPH + O2 + 3 H+ + a tetracycline <=> H2O + NADP + CO + a (1S,10aS)-3-(CONH2)-1-(Me2N)-3,3a,4,6-(HO)4-2,5-dioxo-1H,10aH,11H,11aH-cyclopenta[b]anthracene
  61564, rxn55081; Rhea 61564, 61565, 61566, 61567
H2O + an alpha-D-galactosaminyl-(1->3)-[alpha-L-fucosyl-(1->2)]-beta-D-galactosyl derivative <=> D-Chondrosamine + alpha-L-Fucosyl-(1->2)-D-galactosyl-R
  61568, rxn55082; Rhea 61568, 61569, 61570, 61571
O2 + Icosadienoic acid => (15S)-hydroperoxy-(11Z,13E)-eicosadienoate
  61572, rxn55083; Rhea 61572, 61573, 61574, 61575
NADP + (4R,5R)-4,5-dihydroxycyclohex-2-ene-1-carbonyl-CoA <=> NADPH + H+ + (3R,4R)-3,4-dihydroxycyclohexa-1,5-diene-1-carbonyl-CoA
  61576, rxn55084; dG'0 -1.3 +/- 0.7 kcal/mol (eQuilibrator); MetaCyc RXN-20418; Rhea 61576, 61577, 61578, 61579
NADP + (3S)-3-hydroxycyclohexane-1-carbonyl-CoA <=> NADPH + H+ + (5S)-5-hydroxycyclohex-1-ene-1-carbonyl-CoA
  61580, rxn55085; dG'0 -1.3 +/- 0.7 kcal/mol (eQuilibrator); MetaCyc RXN-20421; Rhea 61580, 61581, 61582, 61583
S-Adenosyl-L-methionine + cytidine(72) in tRNA(Cys) <=> S-Adenosyl-homocysteine + H+ + 5-methylcytidine(72) in tRNA(Cys)
  61584, rxn55086; Rhea 61584, 61585, 61586, 61587; not balanced as written (CPDFORMERROR)
ATP + amicoumacin A <=> ADP + H+ + amicoumacin A 2-phosphate
  61588, rxn55087; dG'0 -0.9 +/- 0.4 kcal/mol (eQuilibrator); MetaCyc RXN-20941; Rhea 61588, 61589, 61590, 61591
H2O + S-Adenosyl-L-methionine + L-cysteinyl-[sulfatase] <=> L-Methionine + 2 H+ + H2S + 5'-Deoxyadenosine + 3-oxo-L-alanyl-[sulfatase]
  61592, rxn55088; Rhea 61592, 61593, 61594, 61595; not balanced as written (CPDFORMERROR)
trdox + [DsbD protein]-dithiol <=> thioredoxin-dithiol + [DsbD protein]-disulfide
  61596, rxn55089; Rhea 61596, 61597, 61598, 61599; not balanced as written (CPDFORMERROR)
Protein dithiol + [DsbD protein]-disulfide <=> Protein disulfide + [DsbB protein]-dithiol
  61600, rxn55090; Rhea 61600, 61601, 61602, 61603; not balanced as written (CPDFORMERROR)
[DsbA protein]-dithiol + [DsbB protein]-disulfide <=> [DsbA protein]-disulfide + [DsbB protein]-dithiol
  61604, rxn55091; Rhea 61604, 61605, 61606, 61607; not balanced as written (CPDFORMERROR)
a_quinone + [DsbB protein]-dithiol <=> a quinol + [DsbB protein]-disulfide
  61608, rxn55092; Rhea 61608, 61609, 61610, 61611; not balanced as written (CPDFORMERROR)
O2 + 2-Oxoglutarate + 7-deoxycylindrospermopsin => CO2 + Succinate + 7-epi-cylindrospermopsin
  61612, rxn55093; MetaCyc RXN-20454; Rhea 61612, 61613, 61614, 61615
NADH + O2 + H+ + Stachydrine <=> H2O + NAD + Formaldehyde + monomethyl proline
  61616, rxn55094; Rhea 61616, 61617, 61618, 61619
GDP-mannose + [(1->2)-beta-D-mannosyl](n) <=> GDP + H+ + [(1->2)-beta-D-mannosyl](n+1)
  61620, rxn55095; Rhea 61620, 61621, 61622, 61623; not balanced as written (CPDFORMERROR)
2-Oxoglutarate + Cadaverine <=> L-Glutamate + 5-Aminopentanal
  61624, rxn55096; dG'0 0.7 +/- 0.5 kcal/mol (eQuilibrator); MetaCyc RXN0-7317; Rhea 61624, 61625, 61626, 61627
H2O + NAD + 5-Aminopentanal => NADH + 2 H+ + 5-Aminopentanoate
  61632, rxn55097; dG'0 -8.2 +/- 0.4 kcal/mol (eQuilibrator); MetaCyc RXN0-7318; Rhea 61632, 61633, 61634, 61635
ATP + CoA + isophthalate <=> PPi + AMP + isophthalyl-CoA
  61636, rxn55098; dG'0 -3.9 +/- 0.4 kcal/mol (eQuilibrator); MetaCyc RXN-20751; Rhea 61636, 61637, 61638, 61639
H+ + isophthalyl-CoA <=> CO2 + Benzoyl-CoA
  61640, rxn55099; MetaCyc RXN-20752; Rhea 61640, 61641, 61642, 61643
2 H+ + L-hydroxyarginine + 2 Fe(II)-[cytochrome b5] <=> H2O + L-Arginine + 2 Fe(III)-[cytochrome b5]
  61644, rxn55100; Rhea 61644, 61645, 61646, 61647; not balanced as written (CPDFORMERROR)
ATP + SALC + holo-[non-ribosomal peptide synthase] <=> PPi + AMP + salicyl-[non-ribosomal peptide synthase]
  61648, rxn55101; Rhea 61648, 61649, 61650, 61651; not balanced as written (CPDFORMERROR)
ATP + 2,3-Dihydroxybenzoate + holo-[aryl-carrier protein] <=> PPi + AMP + 2,3-dihydroxybenzoyl-[aryl-carrier protein]
  61652, rxn55102; Rhea 61652, 61653, 61654, 61655; not balanced as written (CPDFORMERROR)
cysteine-AMP + holo-[peptidyl-carrier protein] <=> AMP + H+ + L-cysteinyl-[peptidyl-carrier protein]
  61676, rxn55103; Rhea 61676, 61677, 61678, 61679; not balanced as written (CPDFORMERROR)
ATP + L-Cysteine + holo-[peptidyl-carrier protein] <=> PPi + AMP + L-cysteinyl-[peptidyl-carrier protein]
  61680, rxn55104; Rhea 61680, 61681, 61682, 61683; not balanced as written (CPDFORMERROR)
H2O + glycero-2-phosphocholine => H+ + Glycerol + Phosphocholine
  61684, rxn55105; Rhea 61684, 61685, 61686, 61687
ATP + L-Threonine + holo-[peptidyl-carrier protein] <=> PPi + AMP + L-threonyl-[peptidyl-carrier protein]
  61688, rxn55106; Rhea 61688, 61689, 61690, 61691; not balanced as written (CPDFORMERROR)
L-threonyl-AMP + holo-[peptidyl-carrier protein] <=> AMP + L-threonyl-[peptidyl-carrier protein]
  61692, rxn55107; Rhea 61692, 61693, 61694, 61695; not balanced as written (CPDFORMERROR)
ATP + Glycine + holo-[peptidyl-carrier protein] <=> PPi + AMP + glycyl-[peptidyl-carrier protein]
  61696, rxn55108; Rhea 61696, 61697, 61698, 61699; not balanced as written (CPDFORMERROR)
glycyl-AMP + holo-[peptidyl-carrier protein] <=> AMP + H+ + glycyl-[peptidyl-carrier protein]
  61700, rxn55109; Rhea 61700, 61701, 61702, 61703; not balanced as written (CPDFORMERROR)
ATP + L-Serine + holo-[peptidyl-carrier protein] <=> PPi + AMP + L-seryl-[peptidyl-carrier protein]
  61704, rxn55110; Rhea 61704, 61705, 61706, 61707; not balanced as written (CPDFORMERROR)
(L-Seryl)adenylate + holo-[peptidyl-carrier protein] <=> AMP + L-seryl-[peptidyl-carrier protein]
  61708, rxn55111; Rhea 61708, 61709, 61710, 61711; not balanced as written (CPDFORMERROR)
2 H+ + N(omega)-hydroxy-N(delta)-methyl-L-arginine + 2 Fe(II)-[cytochrome b5] <=> H2O + N(delta)-methyl-L-arginine + 2 Fe(III)-[cytochrome b5]
  61712, rxn55112; Rhea 61712, 61713, 61714, 61715; not balanced as written (CPDFORMERROR)
NAD + a D-guloside <=> NADH + H+ + a 3-dehydro-D-guloside
  61720, rxn55114; Rhea 61720, 61721, 61722, 61723
NAD + D-Glucoside <=> NADH + H+ + a 3-dehydro-D-glucoside
  61724, rxn55115; Rhea 61724, 61725, 61726, 61727
a 3-dehydro-D-guloside <=> a 3-dehydro-D-glucoside
  61728, rxn55116; MetaCyc RXN-20681; Rhea 61728, 61729, 61730, 61731
UDP-glucose + Steviol <=> UDP + H+ + 19-O-beta-D-glucopyranosyl steviol
  61732, rxn55117; Rhea 61732, 61733, 61734, 61735
UDP-glucose + 13-O-beta-sophorosyl-steviol <=> UDP + Stevioside
  61744, rxn55118; Rhea 61744, 61745, 61746, 61747
UDP-glucose + 1-o-[(5 <=> UDP + H+ + Stevioside
  61748, rxn55119; Rhea 61748, 61749, 61750, 61751
UDP-glucose + Stevioside <=> UDP + H+ + 19-O-beta-glucopyranosyl-13-O-(beta-glucopyranosyl(1-2)-beta-glucopyranosyl(1-3))-beta-glucopyranosyl-13-hydroxykaur-16-en-19-oic acid
  61756, rxn55120; Rhea 61756, 61757, 61758, 61759
UDP-glucose + Stevioside <=> UDP + H+ + rebaudioside E
  61764, rxn55121; Rhea 61764, 61765, 61766, 61767
UDP-glucose + 19-O-beta-glucopyranosyl-13-O-(beta-glucopyranosyl(1-2)-beta-glucopyranosyl(1-3))-beta-glucopyranosyl-13-hydroxykaur-16-en-19-oic acid <=> UDP + H+ + rebaudioside D
  61768, rxn55122; Rhea 61768, 61769, 61770, 61771
UDP-glucose + rebaudioside E <=> UDP + H+ + rebaudioside D
  61772, rxn55123; Rhea 61772, 61773, 61774, 61775
UDP-glucose + rebaudioside D <=> UDP + H+ + rebaudioside M
  61776, rxn55124; Rhea 61776, 61777, 61778, 61779
keto-L-tagatose <=> keto-L-sorbose
  61780, rxn55125; Rhea 61780, 61781, 61782, 61783
L-allulose <=> L-Fructose
  61784, rxn55126; dG'0 0.0 +/- 0.0 kcal/mol (eQuilibrator); Rhea 61784, 61785, 61786, 61787
ATP + L-Tryptophan + holo-[peptidyl-carrier protein] <=> PPi + AMP + L-tryptophyl-[peptidyl-carrier protein]
  61788, rxn55127; Rhea 61788, 61789, 61790, 61791; not balanced as written (CPDFORMERROR)
(L-tryptophanyl)adenylate + holo-[peptidyl-carrier protein] <=> AMP + L-tryptophyl-[peptidyl-carrier protein]
  61796, rxn55128; Rhea 61796, 61797, 61798, 61799; not balanced as written (CPDFORMERROR)
ATP + L-Alanine + holo-[peptidyl-carrier protein] <=> PPi + AMP + L-alanyl-[peptidyl-carrier protein]
  61800, rxn55129; Rhea 61800, 61801, 61802, 61803; not balanced as written (CPDFORMERROR)
(L-alanyl)adenylate + holo-[peptidyl-carrier protein] <=> AMP + H+ + L-alanyl-[peptidyl-carrier protein]
  61808, rxn55130; Rhea 61808, 61809, 61810, 61811; not balanced as written (CPDFORMERROR)
UDP-glucose + DHA <=> UDP + H+ + dehydroepiandrosterone 3-beta-D-glucoside
  61812, rxn55131; dG'0 -1.4 +/- 0.6 kcal/mol (eQuilibrator); Rhea 61812, 61813, 61814, 61815
UDP-glucose + 16,17-didehydropregnenolone <=> UDP + H+ + 16,17-didehydropregnenolone 3-beta-D-glucoside
  61816, rxn55132; dG'0 -1.4 +/- 0.6 kcal/mol (eQuilibrator); Rhea 61816, 61817, 61818, 61819
UDP-glucose + Epiandrosterone <=> UDP + H+ + epiandrosterone 3-beta-D-glucoside
  61820, rxn55133; dG'0 -1.4 +/- 0.6 kcal/mol (eQuilibrator); Rhea 61820, 61821, 61822, 61823
UDP-glucose + Pregnenolone <=> UDP + H+ + pregnenolone 3-beta-D-glucoside
  61824, rxn55134; dG'0 -1.4 +/- 0.6 kcal/mol (eQuilibrator); Rhea 61824, 61825, 61826, 61827
UDP-glucose + Solasodine <=> UDP + H+ + solasodine 3-beta-D-glucoside
  61844, rxn55135; dG'0 -1.4 +/- 0.6 kcal/mol (eQuilibrator); Rhea 61844, 61845, 61846, 61847
UDP-glucose + Campesterol <=> UDP + H+ + campesteryl 3-beta-D-glucoside
  61852, rxn55136; dG'0 -1.4 +/- 0.6 kcal/mol (eQuilibrator); Rhea 61852, 61853, 61854, 61855
3 NADPH + 3 O2 + 3 H+ + dehydroprobetaenone I => 3 H2O + 3 NADP + betaenone C
  61856, rxn55137; Rhea 61856, 61857, 61858, 61859
NADPH + O2 + H+ + dehydroprobetaenone I => H2O + NADP + epoxybetaenone
  61860, rxn55138; Rhea 61860, 61861, 61862, 61863
2 H+ + Donor-H2 + dehydroprobetaenone I <=> Sulfur-Acceptors + probetaenone I
  61864, rxn55139; Rhea 61864, 61865, 61866, 61867; not balanced as written (CI:-2)
O2 + 1-O-methyl-(5Z,8Z,11Z,14Z)-eicosatetraenoate => 1-O-methyl-(8R)-hydroperoxy-(5Z,9E,11Z,14Z)-eicosatrienoate
  61868, rxn55140; Rhea 61868, 61869, 61870, 61871
O2 + 1-O-methyl-(9Z,12Z)-octadecadienoate => 1-O-methyl-(9R)-hydroperoxy-(10E,12Z)-octadecadienoate
  61872, rxn55141; Rhea 61872, 61873, 61874, 61875
O2 + 1-O-methyl-20-hydroxy-(5Z,8Z,11Z,14Z)-eicosatetraenoate => 1-O-methyl-8-hydroperoxy-20-hydroxy-(5Z,9E,11Z,14Z)-eicosatetraenoate
  61876, rxn55142; Rhea 61876, 61877, 61878, 61879
O2 + 1-O-methyl-20-hydroxy-(5Z,8Z,11Z,14Z)-eicosatetraenoate => 1-O-methyl-12-hydroperoxy-20-hydroxy-(5Z,8Z,10E,14Z)-eicosatetraenoate
  61880, rxn55143; Rhea 61880, 61881, 61882, 61883
O2 + 1-O-methyl-20-hydroxy-(5Z,8Z,11Z,14Z)-eicosatetraenoate => 1-O-methyl-9-hydroperoxy-20-hydroxy-(5Z,7E,11Z,14Z)-eicosatetraenoate
  61884, rxn55144; Rhea 61884, 61885, 61886, 61887
UDP-glucose + Diosgenin <=> UDP + H+ + Diosgenin 3-O-beta-D-glucopyranoside
  61888, rxn55145; dG'0 -1.4 +/- 0.6 kcal/mol (eQuilibrator); Rhea 61888, 61889, 61890, 61891
NADPH + H+ + 2-trans-4-cis-dienoyl-CoAs <=> NADP + a 4,5-saturated-(3E)-enoyl-CoA
  61892, rxn55146; Rhea 61892, 61893, 61894, 61895
betaenone C <=> betaenone A
  61896, rxn55147; Rhea 61896, 61897, 61898, 61899
2 H+ + Donor-H2 + betaenone C <=> Sulfur-Acceptors + betaenone B
  61900, rxn55148; Rhea 61900, 61901, 61902, 61903; not balanced as written (CI:-2)
NADPH + O2 + H+ + betaenone A => H2O + NADP + stemphyloxin II
  61904, rxn55149; Rhea 61904, 61905, 61906, 61907
2 ATP + L-Phenylalanine + Benzoate + N-benzoyl-L-phenylalaninol <=> 2 PPi + 2 AMP + H+ + asperphenamate
  61908, rxn55150; Rhea 61908, 61909, 61910, 61911
UDP-glucose + 3beta-hydroxy-16alpha,17alpha-epoxypregnenolone <=> UDP + H+ + 3beta-hydroxy-16alpha,17alpha-epoxypregnenolone 3-beta-D-glucoside
  61940, rxn55158; dG'0 -1.4 +/- 0.6 kcal/mol (eQuilibrator); Rhea 61940, 61941, 61942, 61943
UDP-glucose + 24-Methylenecholesterol <=> UDP + H+ + 24-methylene cholesteryl beta-D-glucoside
  61944, rxn55159; dG'0 -1.4 +/- 0.6 kcal/mol (eQuilibrator); Rhea 61944, 61945, 61946, 61947
O2 + 2-Oxoglutarate + N(6),N(6)-dimethyl-L-lysyl-[protein] <=> CO2 + Succinate + Formaldehyde + N(6)-methyl-L-lysyl-[protein]
  61948, rxn55160; Rhea 61948, 61949, 61950, 61951; not balanced as written (CPDFORMERROR)
O2 + 2-Oxoglutarate + N(6),N(6),N(6)-trimethyl-L-lysyl-[protein] <=> CO2 + Succinate + Formaldehyde + N(6),N(6)-dimethyl-L-lysyl-[protein]
  61952, rxn55161; Rhea 61952, 61953, 61954, 61955; not balanced as written (CPDFORMERROR)
O2 + 2 H+ + 1-O-octadecyl-2-(9Z-octadecenoyl)-sn-glycero-3-phosphoethanolamine + 2 Fe(II)-[cytochrome b5] <=> 2 H2O + 1-(1Z-octadecenyl)-2-(9Z-octadecenoyl)-sn-glycero-3-phosphoethanolamine + 2 Fe(III)-[cytochrome b5]
  61956, rxn55162; Rhea 61956, 61957, 61958, 61959; not balanced as written (CPDFORMERROR)
O2 + 2 H+ + a 1-O-hexadecyl-2-acyl-sn-glycero-3-phosphoethanolamine + 2 Fe(II)-[cytochrome b5] <=> 2 H2O + a 1-O-(1Z-hexadecenyl)-2-acyl-sn-glycero-3-phosphoethanolamine + 2 Fe(III)-[cytochrome b5]
  61960, rxn55163; Rhea 61960, 61961, 61962, 61963; not balanced as written (CPDFORMERROR)
O2 + 2 H+ + a 1-O-octadecyl-2-acyl-sn-glycero-3-phosphoethanolamine + 2 Fe(II)-[cytochrome b5] <=> 2 H2O + a 1-O-(1Z-octadecenyl)-2-acyl-sn-glycero-3-phosphoethanolamine + 2 Fe(III)-[cytochrome b5]
  61964, rxn55164; Rhea 61964, 61965, 61966, 61967; not balanced as written (CPDFORMERROR)
O2 + 2 H+ + a 1-O-(9Z-octadecenyl)-2-acyl-sn-glycero-3-phosphoethanolamine + 2 Fe(II)-[cytochrome b5] <=> 2 H2O + a 1-O-(1Z,9Z-octadecadienyl)-2-acyl-sn-glycero-3-phosphoethanolamine + 2 Fe(III)-[cytochrome b5]
  61968, rxn55165; Rhea 61968, 61969, 61970, 61971; not balanced as written (CPDFORMERROR)
O2 + 2 H+ + 1-O-(13-methyltetradecyl)-2-(13-methyltetradecanoyl)-sn-glycero-3-phosphoethanolamine + 2 Fe(II)-[cytochrome b5] <=> 2 H2O + 1-O-(1Z-13-methyltetradecenyl)-2-(13-methyltetradecanoyl)-sn-glycero-3-phosphoethanolamine + 2 Fe(III)-[cytochrome b5]
  61972, rxn55166; Rhea 61972, 61973, 61974, 61975; not balanced as written (CPDFORMERROR)
S-Adenosyl-L-methionine + Reduced flavodoxin + glycyl-[protein] <=> L-Methionine + H+ + 5'-Deoxyadenosine + semiquinone [flavodoxin] + glycin-2-yl radical-[protein]
  61976, rxn55167; Rhea 61976, 61977, 61978, 61979; not balanced as written (CPDFORMERROR)
S-Adenosyl-L-methionine + cytidine(72) in tRNA <=> S-Adenosyl-homocysteine + H+ + 5-methylcytidine(72) in tRNA
  61988, rxn55168; Rhea 61988, 61989, 61990, 61991; not balanced as written (CPDFORMERROR)
S-Adenosyl-L-methionine + N(6),N(6)-dimethyl-L-lysyl(20)-[histone H4] <=> S-Adenosyl-homocysteine + H+ + N(6),N(6),N(6)-trimethyl-L-lysyl(20)-[histone H4]
  61992, rxn55169; Rhea 61992, 61993, 61994, 61995; not balanced as written (CPDFORMERROR)
Lactoyl-CoAs + L-lysyl-[protein] <=> CoA + H+ + N(6)-lactoyl-L-lysyl-[protein]
  61996, rxn55170; Rhea 61996, 61997, 61998, 61999; not balanced as written (CPDFORMERROR)
ProtoporphyrinogenIX + 3 Sulfur-Acceptors <=> 6 H+ + Protoporphyrin + 3 Donor-H2
  62000, rxn55171; Rhea 62000, 62001, 62002, 62003; not balanced as written (CI:6)
GDP-beta-L-fucose + an alpha-Neu5Ac-(2->3)-beta-D-Gal-(1->4)-beta-D-GlcNAc6S derivative <=> GDP + H+ + an alpha-Neu5Ac-(2->3)-beta-D-Gal-(1->4)-[alpha-L-Fuc-(1->3)]-beta-D-GlcNAc6S derivative
  62004, rxn55172; Rhea 62004, 62005, 62006, 62007
GDP-beta-L-fucose + alpha-Neu5Ac-(2->3)-beta-D-Gal-(1->4)-beta-D-GlcNAc-(1->3)-beta-D-Gal-(1->4)-D-Glc <=> GDP + H+ + alpha-Neu5Ac-(2->3)-beta-D-Gal-(1->4)-[alpha-L-Fuc-(1->3)]-beta-D-GlcNAc-(1->3)-beta-D-Gal-(1->4)-D-Glc
  62008, rxn55173; dG'0 -2.1 +/- 0.6 kcal/mol (eQuilibrator); Rhea 62008, 62009, 62010, 62011
S-Adenosyl-L-methionine + cytidine(2499) in 23S rRNA <=> S-Adenosyl-homocysteine + H+ + 5-methylcytidine(2499) in 23S rRNA
  62012, rxn55174; Rhea 62012, 62013, 62014, 62015; not balanced as written (CPDFORMERROR)
UDP-xylose + L-seryl-[EGF-like domain protein] <=> UDP + H+ + 3-O-(beta-D-xylosyl)-L-seryl-[EGF-like domain protein]
  62016, rxn55175; Rhea 62016, 62017, 62018, 62019; not balanced as written (CPDFORMERROR)
H2O + 3-O-beta-D-glucosyl-beta-sitosterol => D-Glucose + Sitosterol
  62020, rxn55176; dG'0 -3.2 +/- 0.4 kcal/mol (eQuilibrator); Rhea 62020, 62021, 62022, 62023
H2O + campesteryl 3-beta-D-glucoside => D-Glucose + Campesterol
  62024, rxn55177; dG'0 -3.2 +/- 0.4 kcal/mol (eQuilibrator); Rhea 62024, 62025, 62026, 62027
H2O + 3-O-beta-D-glucopyranosylstigmasterol => D-Glucose + Stigmasterol
  62028, rxn55178; dG'0 -3.2 +/- 0.4 kcal/mol (eQuilibrator); Rhea 62028, 62029, 62030, 62031
H2O + a 1,2-diacyl-sn-glycero-3-phosphoglycerol <=> Carboxylic acid + a 2-acyl-sn-glycero-3-phosphoglycerol
  62032, rxn55179; Rhea 62032, 62033, 62034, 62035
H2O + a 1-(9Z-octadecenoyl)-2-acyl-sn-glycero-3-phosphocholine <=> Carboxylic acid + 1-Oleoylglycerophosphocholine
  62036, rxn55180; Rhea 62036, 62037, 62038, 62039
H2O + N-(octanoyl)-sphing-4-enine-1-phosphate => Phosphate + N-octanoylsphing-4-enine
  62040, rxn55181; dG'0 -3.7 +/- 0.3 kcal/mol (eQuilibrator); Rhea 62040, 62041, 62042, 62043
H2O + a 1-(9Z-octadecenoyl)-2-acyl-sn-glycero-3-phosphoglycerol <=> H+ + Oleate + a 2-acyl-sn-glycero-3-phosphoglycerol
  62044, rxn55182; Rhea 62044, 62045, 62046, 62047
H2O + an N-aryl-1,2-dihexadecanoyl-sn-glycero-3-phosphoethanolamine <=> H+ + Palmitate + an N-aryl-1-hexadecanoyl-sn-glycero-3-phosphoethanolamine
  62048, rxn55183; Rhea 62048, 62049, 62050, 62051
H2O + 1-Oleoyl-L-Phosphatidate <=> Carboxylic acid + 1-Acyl-sn-glycerol 3-phosphate
  62052, rxn55184; Rhea 62052, 62053, 62054, 62055
GDP-beta-L-fucose + alpha-Neu5Ac-(2->3)-beta-D-Gal-(1->4)-beta-D-GlcNAc-(1->3)-beta-D-Gal-(1->4)-beta-D-GlcNAc-(1->3)-beta-D-Gal-(1->4)-beta-D-GlcNAc <=> GDP + H+ + alpha-Neu5Ac-(2->3)-beta-D-Gal-(1->4)-[alpha-L-Fuc-(1->3)]-beta-D-GlcNAc-(1->3)-beta-D-Gal-(1->4)-beta-D-GlcNAc-(1->3)-beta-D-Gal-(1->4)-beta-D-GlcNAc
  62056, rxn55185; dG'0 -2.1 +/- 0.6 kcal/mol (eQuilibrator); Rhea 62056, 62057, 62058, 62059
GDP-beta-L-fucose + alpha-Neu5Ac-(2->3)-beta-D-Gal-(1->4)-beta-D-GlcNAc-(1->3)-beta-D-Gal-(1->4)-[alpha-L-Fuc-(1->3)]-beta-D-GlcNAc-(1->3)-beta-D-Gal-(1->4)-beta-D-GlcNAc <=> GDP + H+ + alpha-Neu5Ac-(2->3)-beta-D-Gal-(1->4)-[alpha-L-Fuc-(1->3)]-beta-D-GlcNAc-(1->3)-beta-D-Gal-(1->4)-[alpha-L-Fuc-(1->3)]-beta-D-GlcNAc-(1->3)-beta-D-Gal-(1->4)-beta-D-GlcNAc
  62060, rxn55186; dG'0 -2.1 +/- 0.6 kcal/mol (eQuilibrator); Rhea 62060, 62061, 62062, 62063
NAD + 2-Deoxy-D-glucose 6-phosphate <=> NADH + H+ + 2-deoxy-6-phospho-D-glucono-1,5-lactone
  62064, rxn55187; dG'0 -2.2 +/- 0.5 kcal/mol (eQuilibrator); Rhea 62064, 62065, 62066, 62067
NADP + 2-Deoxy-D-glucose 6-phosphate <=> NADPH + H+ + 2-deoxy-6-phospho-D-glucono-1,5-lactone
  62068, rxn55188; dG'0 -2.2 +/- 0.5 kcal/mol (eQuilibrator); Rhea 62068, 62069, 62070, 62071
NADP + 6-Phospho-D-galactose <=> NADPH + H+ + 6-phospho-D-galactono-1,5-lactone
  62072, rxn55189; dG'0 -1.0 +/- 1.1 kcal/mol (openTECR); Rhea 62072, 62073, 62074, 62075
NAD + 6-Phospho-D-galactose <=> NADH + H+ + 6-phospho-D-galactono-1,5-lactone
  62076, rxn55190; dG'0 -1.0 +/- 1.5 kcal/mol (dGPredictor); Rhea 62076, 62077, 62078, 62079
NADP + D-Glucose 6-sulfate <=> NADPH + H+ + 6-sulfo-D-glucono-1,5-lactone
  62080, rxn55191; dG'0 -1.0 +/- 1.5 kcal/mol (dGPredictor); Rhea 62080, 62081, 62082, 62083
NADP + D-Glucosamine phosphate <=> NADPH + 2 H+ + 2-amino-2-deoxy-6-phospho-D-glucono-1,5-lactone
  62088, rxn55192; Rhea 62088, 62089, 62090, 62091
H2O + 1,2-di-(9Z-octadecenoyl)-sn-glycero-3-diphosphate => Phosphate + H+ + 1,2-(9Z-octadecenoyl)-sn-glycero-3-phosphate
  62092, rxn55193; dG'0 -6.7 +/- 1.5 kcal/mol (dGPredictor); Rhea 62092, 62093, 62094, 62095
H2O + 2-(9Z-octadecenoyl)-sn-glycero-3-phosphate => Phosphate + 2-mono-C18:1
  62096, rxn55194; dG'0 -3.7 +/- 0.3 kcal/mol (eQuilibrator); Rhea 62096, 62097, 62098, 62099
H2O + 1,2-dipalmitoyl-phosphatidyl-ethanolamine => H+ + Palmitate + 1-16:0-lysoPE
  62100, rxn55195; Rhea 62100, 62101, 62102, 62103
Oleoyl-CoA + Glycerophosphoethanolamine <=> CoA + (9Z-octadecenoyl)-sn-glycero-3-phosphoethanolamine
  62104, rxn55196; Rhea 62104, 62105, 62106, 62107; not balanced as written (MI:C:-18/H:-34/O:-1/R:2)
Glycerophosphoethanolamine + an acyl-CoA <=> CoA + a monoacyl-sn-glycero-3-phosphoethanolamine
  62108, rxn55197; Rhea 62108, 62109, 62110, 62111; not balanced as written (MI:C:-1/H:-1/O:-1/R:1)
D-erythro-3-Hydroxyaspartate <=> H2O + Iminoaspartate
  62112, rxn55198; Rhea 62112, 62113, 62114, 62115
GTP + H+ + Deoxyribonucleotide <=> GDP + 2'-Deoxyribonucleoside diphosphate
  62124, rxn55199; Rhea 62124, 62125, 62126, 62127
H+ + dGTP + Deoxyribonucleotide <=> dGDP + 2'-Deoxyribonucleoside diphosphate
  62128, rxn55200; Rhea 62128, 62129, 62130, 62131
H+ + TTP + Deoxyribonucleotide <=> dTDP + 2'-Deoxyribonucleoside diphosphate
  62132, rxn55201; Rhea 62132, 62133, 62134, 62135
GTP + dGMP <=> GDP + dGDP
  62136, rxn55202; dG'0 -0.2 +/- 1.6 kcal/mol (dGPredictor); Rhea 62136, 62137, 62138, 62139
dGTP + dGMP <=> 2 dGDP
  62144, rxn55203; dG'0 -0.2 +/- 1.6 kcal/mol (dGPredictor); Rhea 62144, 62145, 62146, 62147
dGTP + dTMP <=> dGDP + dTDP
  62148, rxn55204; dG'0 -0.2 +/- 1.6 kcal/mol (dGPredictor); Rhea 62148, 62149, 62150, 62151
dGMP + TTP <=> dGDP + dTDP
  62152, rxn55205; dG'0 -0.2 +/- 1.6 kcal/mol (dGPredictor); Rhea 62152, 62153, 62154, 62155
H2O + N-(9Z-octadecenoyl)-ethanolamine phosphate => Phosphate + Oleoylethanolamide
  62160, rxn55206; dG'0 -3.7 +/- 0.3 kcal/mol (eQuilibrator); Rhea 62160, 62161, 62162, 62163
H2O + an N-acylethanolamine phosphate <=> Phosphate + N-(Long-chain-acyl)ethanolamine
  62172, rxn55207; Rhea 62172, 62173, 62174, 62175
H2O + peregrinol diphosphate => PPi + viteagnusin D
  62180, rxn55208; Rhea 62180, 62181, 62182, 62183
peregrinol diphosphate => PPi + labd-13(16),14-diene-9-ol
  62184, rxn55209; Rhea 62184, 62185, 62186, 62187
syn-Copalyl diphosphate => PPi + syn-isopimara-7,15-diene
  62188, rxn55210; Rhea 62188, 62189, 62190, 62191
O2 + peregrinol + reduced [NADPH--hemoprotein reductase] <=> H2O + H+ + labd-13Z-ene-9,15,16-triol + oxidized [NADPH--hemoprotein reductase]
  62192, rxn55211; Rhea 62192, 62193, 62194, 62195; not balanced as written (CPDFORMERROR)
2-Propanol + 2 Fe(III)-[cytochrome c] <=> 2 H+ + Acetone + 2 Fe(II)-[cytochrome c]
  62196, rxn55212; Rhea 62196, 62197, 62198, 62199; not balanced as written (CPDFORMERROR)
Ethanol + 2 Fe(III)-[cytochrome c] <=> 2 H+ + Acetaldehyde + 2 Fe(II)-[cytochrome c]
  62200, rxn55213; Rhea 62200, 62201, 62202, 62203; not balanced as written (CPDFORMERROR)
Optal + 2 Fe(III)-[cytochrome c] <=> 2 H+ + Propanal + 2 Fe(II)-[cytochrome c]
  62204, rxn55214; Rhea 62204, 62205, 62206, 62207; not balanced as written (CPDFORMERROR)
O2 + m-Cresol + reduced [NADPH--hemoprotein reductase] <=> H2O + H+ + 3-Hydroxybenzyl alcohol + oxidized [NADPH--hemoprotein reductase]
  62208, rxn55215; Rhea 62208, 62209, 62210, 62211; not balanced as written (CPDFORMERROR)
O2 + 3-Hydroxybenzyl alcohol + reduced [NADPH--hemoprotein reductase] <=> H2O + H+ + Gentisyl alcohol + oxidized [NADPH--hemoprotein reductase]
  62212, rxn55216; Rhea 62212, 62213, 62214, 62215; not balanced as written (CPDFORMERROR)
Sulfur-Acceptors + (5E)-5-(2-hydroxyethylidene)-4-(hydroxymethyl)furan-2-one <=> 2 H+ + Patulin + Donor-H2
  62228, rxn55217; Rhea 62228, 62229, 62230, 62231; not balanced as written (CI:2)
a thymidine(6-4)thymidine in DNA <=> a thymidine dimer in DNA
  62232, rxn55218; Rhea 62232, 62233, 62234, 62235; not balanced as written (CPDFORMERROR)
a cytidine(6-4)cytidine in DNA <=> H+ + a cytidine dimer in DNA
  62236, rxn55219; Rhea 62236, 62237, 62238, 62239; not balanced as written (CPDFORMERROR)
a thymidine(6-4)cytidine in DNA <=> a thymine-cytidine dinucleotide in DNA
  62240, rxn55220; Rhea 62240, 62241, 62242, 62243; not balanced as written (CPDFORMERROR)
a cytidine(6-4)thymidine in DNA <=> a cytidine-thymine dinucleotide in DNA
  62244, rxn55221; Rhea 62244, 62245, 62246, 62247; not balanced as written (CPDFORMERROR)
H2O + NADP + 2-Chloroethanal => NADPH + 2 H+ + Chloroacetic acid
  62248, rxn55222; dG'0 -8.6 +/- 0.4 kcal/mol (eQuilibrator); Rhea 62248, 62249, 62250, 62251
NADP + (R)-2-hydroxy-3-methylbutyrate <=> NADPH + H+ + 3-Methyl-2-oxobutanoate
  62268, rxn55227; dG'0 6.4 +/- 0.3 kcal/mol (eQuilibrator); Rhea 62268, 62269, 62270, 62271
8 ATP + 4 S-Adenosyl-L-methionine + 4 L-Leucine + 4 (R)-2-hydroxy-3-methylbutyrate => 8 PPi + 8 AMP + 4 S-Adenosyl-homocysteine + 8 H+ + bassianolide
  62272, rxn55228; Rhea 62272, 62273, 62274, 62275
6 ATP + 3 S-Adenosyl-L-methionine + 3 L-Phenylalanine + 3 (R)-2-hydroxy-3-methylbutyrate <=> 6 PPi + 6 AMP + 3 S-Adenosyl-homocysteine + 6 H+ + beauvericin
  62276, rxn55229; Rhea 62276, 62277, 62278, 62279